Pathway: CTP biosynthesis via de novo pathway
Organism: Haemophilus influenzae (strain PittEE)

Class: Pyrimidine metabolism

Sub-pathway: UDP from UMP (UMPK route)
Step 1 of 1: Uridylate kinase, gene pyrH (CGSHiEE_06760), UniProt A5UD40, EC 2.7.4.22
  UMP + ATP = UDP + ADP [RHEA:24400]
  Regulation: Allosterically activated by GTP. Inhibited by UTP.
  Location: Cytoplasm
  Evidence for the pathway: by sequence model

Sub-pathway: CTP from UDP
Step 2 of 2: CTP synthase, gene pyrG (CGSHiEE_06690), UniProt A5UD28, EC 6.3.4.2
  UTP + L-glutamine + ATP + H2O = CTP + L-glutamate + ADP + phosphate + 2 H(+) [RHEA:26426]
  L-glutamine + H2O = L-glutamate + NH4(+) [RHEA:15889]
  UTP + NH4(+) + ATP = CTP + ADP + phosphate + 2 H(+) [RHEA:16597]
  Regulation: Allosterically activated by GTP, when glutamine is the substrate; GTP has no effect on the reaction when ammonia is the substrate. The allosteric effector GTP functions by stabilizing the protein conformation that binds the tetrahedral intermediate(s) formed during glutamine hydrolysis. Inhibited by the product CTP, via allosteric rather than competitive inhibition.
  Evidence for the pathway: by sequence model
